Reaction: dTDP phosphohydrolase
KEGG reaction R02092

Equation:
dTDP + H2O <=> dTMP + Orthophosphate

Compounds:
H2O (C00001, H2O)
Orthophosphate (C00009, H3PO4)
dTDP (C00363, C10H16N2O11P2)
dTMP (C00364, C10H15N2O8P)

Substrate-product pairs:
dTDP / dTMP (RC00002)

Pathways:
Pyrimidine metabolism (map00240)
Metabolic pathways (map01100)
Nucleotide metabolism (map01232)

Enzymes:
apyrase (EC 3.6.1.5)

Orthologs:
apyrase (ENTPD1_3_8, CD39, K01510): human ENTPD8, ENTPD1, ENTPD3; Arabidopsis AT1G14230, AT1G14240, AT1G14250, AT2G02970
apyrase (APY, K14641): Arabidopsis APY1, APY2
Golgi apyrase (YND1, K14642): budding yeast YND1
